Pathway figure: Fat side of Prostate Cancer
Paper: The fat side of Prostate Cancer. Giorgia Zadra, et al. Biochim Biophys Acta. ;1831(10):1518-1532. PMC3766375, F2
Automatic matches of the figure's words to Homo sapiens gene names (unchecked): CYP11A1, CYP17A1, SRD5A1, IDH1, ME1, FASN, ACLY, HMGCR, MAL

Caption: Citrate generate in TCA cycle is exported to the cytosol to fuel the mevalonate and fatty acid (FA) synthesis pathways by conversion to acetyl-CoA by ATP citrate lyase (ACLY). Acetyl-CoA acetyltransferases (ACAT) is the first enzyme of cholesterol synthesis pathway that converts acetyl-CoA into acetoacetyl-CoA, which functions as a substrate for the synthesis of mevalonate by HMG-CoA synthase (HMGCS), followed by the reductase (HMGCR). The latter is the rate-limiting step for the production of cholesterol, which is the precursor to androgens. Acetyl-CoA carboxylase 1 (ACC) initiates the first committed step to FA synthesis to produce malonyl-CoA. Seven malonyl-CoA molecules are added to acetyl-CoA by fatty acid synthase (FASN) to produce palmitic acid, a 16-carbon saturated FA (SFA). Palmitic acid can be further elongated to form long SFAs and/or desaturated by stearoyl-CoA desaturase 1 (SCD1) and by other desaturases to produce monounsaturated FA (MUFAs). The reducing factor nicotinamide adenine dinucleotide phosphate (NADPH), which is essential for FA synthesis, is provided by pentose phosphate pathway (PPP), by malic enzyme (ME1), which produces pyruvate from malate (shunt malate-pyruvate), and by cytosolic isocitrate dehydrogenase (IDH1) to produce α-ketoglutarate (αKG) from isocitrate (shunt isocitrate αKG). TAG, triacylglycerols; PL, phospholipids; CYP11A1, p450, family 11, subfamily A, polypeptide 1; CYP17A1; p450, family 11, subfamily A, polypeptide 1; 3β-HSD1, 2, 3-β-hydroxysteroid dehydrogenase/Δ-5-4 isomerase 1, 2; 17β-HSD, 17β-Hydroxysteroid dehydrogenase; SRD5A 1, 2, steroid-5α-reductase 1, 2.
